EC 3.5.1.41: chitin deacetylase (BRENDA) (part 1 of 5)
Reaction: chitin + H2O = chitosan + acetate
Class: Hydrolases > Acting on carbon-nitrogen bonds, other than peptide bonds > In linear amides
Synonyms: More, CDA, CHD, Cda2p, ChlD, CDA1, CDA2, Cda1p, CDA3, TcCDA8, chitin deacetylase 8, TcCDA9, chitin deacetylase 9, chitin deacetylase RC, TcCDA1, TcCDA2A, chitin deacetylase 2A, TcCDA2B, chitin deacetylase 2B, TcCDA3, chitin deacetylase 3, TcCDA4, chitin deacetylase 4, TcCDA5A, chitin deacetylase 5A, TcCDA5B, chitin deacetylase 5B, TcCDA6, chitin deacetylase 6, TcCDA7, chitin deacetylase 7, chitin deacetylase, chitin deacetylase-like protein, CDA-like protein, FV-PDA, N-acetylglucosamine deacetylase, Fpd1, RC chitin deacetylase, D2 chitin deacetylase, I3/2 chitin deacetylase, chitin amidohydrolase,, BmCDA7, ClCDA, NodB, NodB homology domain-containing protein, Blcda, chitin deacetylase2, LmCDA2, LmCDA2a, LmCDA2b, chitin deacetylase 1, LmCDA1, cda2aa, chitin deacetylase 2, Hacda2, cda2b, cda4, LmCDA4, cda5a, LmCDA5a, cda5b, LmCDA5b, midgut chitin deacetylase, BmCDA6, BmCDA8, MrCDA, ScCDA2, NodB deacetylase, VcCDA, VpCDA, AnCDA, PgtCDA, PesCDA, PaCDA, PcCDA, ArCE4, pc_2566, CE4 deacetylase, ANIA_09380, AN9380.2, PODANS_1_4780, cdaYJ
KEGG pathways: Amino sugar and nucleotide sugar metabolism
MetaCyc pathways: chitin deacetylation; chitin degradation I (archaea)

Davis, L.L.; Bartnicki-Garcia, S. Chitosan synthesis by the tandem action of chitin synthetase and chitin deacetylase from Mucor rouxii (1984), Biochemistry, 23, 1065-1073.
Organisms: Amylomyces rouxii, Amylomyces rouxii IM-80 / CCUG 22422 / CBS 416.77 / CCM F-220 / DSM 1191 / ATCC 24905
Reaction and mechanism: chitin + H2O = chitosan + acetate (prefers nascent to preformed chitin) [Amylomyces rouxii]
Natural substrates and products: chitin + H2O -> chitosan + acetate [Amylomyces rouxii, Amylomyces rouxii IM-80 / CCUG 22422 / CBS 416.77 / CCM F-220 / DSM 1191 / ATCC 24905]
Substrates and products: chitin + H2O -> chitosan + acetate (poor) [Amylomyces rouxii, Amylomyces rouxii IM-80 / CCUG 22422 / CBS 416.77 / CCM F-220 / DSM 1191 / ATCC 24905]; glycol chitin + H2O -> chitosan + acetate [Amylomyces rouxii, Amylomyces rouxii IM-80 / CCUG 22422 / CBS 416.77 / CCM F-220 / DSM 1191 / ATCC 24905]
Source tissue: mycelium [Amylomyces rouxii]

Davis, L.L.; Bartnicki-Garcia, S. The coordination of chitosan and chitin synthesis in Mucor rouxii (1984), J. Gen. Microbiol., 130, 2095-2102.
Organisms: Amylomyces rouxii, Amylomyces rouxii IM-80 / CCUG 22422 / CBS 416.77 / CCM F-220 / DSM 1191 / ATCC 24905
Natural substrates and products: chitin + H2O -> chitosan + acetate [Amylomyces rouxii, Amylomyces rouxii IM-80 / CCUG 22422 / CBS 416.77 / CCM F-220 / DSM 1191 / ATCC 24905]
Substrates and products: glycol chitin + H2O -> chitosan + acetate [Amylomyces rouxii, Amylomyces rouxii IM-80 / CCUG 22422 / CBS 416.77 / CCM F-220 / DSM 1191 / ATCC 24905]
Source tissue: mycelium [Amylomyces rouxii]

Kauss, H.; Jeblick, W.; Young, D.H. Chitin deacetylase from the plant pathogen Colletotrichum lindemuthianum (1983), Plant Sci. Lett., 28, 231-236.
Organisms: Colletotrichum lindemuthianum, Rhizomucor miehei
Protein: race kappa [Colletotrichum lindemuthianum]
Natural substrates and products: chitin + H2O -> chitosan + acetate [Rhizomucor miehei, Colletotrichum lindemuthianum]
Substrates and products: glycol chitin + H2O -> chitosan + acetate [Colletotrichum lindemuthianum]
Inhibitors (-): acetate [Rhizomucor miehei]
Localisation: extracellular [Colletotrichum lindemuthianum]
Source tissue: culture filtrate [Colletotrichum lindemuthianum]; mycelium [Rhizomucor miehei, Colletotrichum lindemuthianum]
pH optimum: 5.5 [Rhizomucor miehei]; 8.5 [Colletotrichum lindemuthianum]
Purification: 8.5fold [Colletotrichum lindemuthianum]

Araki, Y.; Ito, E. A pathway of chitosan formation in Mucor rouxii. Enzymatic deacetylation of chitin (1975), Eur. J. Biochem., 55, 71-78.
Organisms: Amylomyces rouxii, Amylomyces rouxii AHU 6019, Aspergillus niger, Aspergillus oryzae, Aspergillus parasiticus, Bacillus cereus, Enterococcus faecalis, Escherichia coli, Priestia megaterium, Staphylococcus aureus, Bacillus subtilis, Bacillus subtilis AHU 1031, Bacillus subtilis IAM 1069
Protein: AHU 6019 [Amylomyces rouxii, Amylomyces rouxii AHU 6019]; low enzyme level [Aspergillus niger, Aspergillus oryzae, Aspergillus parasiticus, Bacillus cereus, Enterococcus faecalis, Escherichia coli, Priestia megaterium, Staphylococcus aureus]; low enzyme level; AHU 1031; IAM 1069 [Bacillus subtilis]; AHU 1031 [Bacillus subtilis AHU 1031]; IAM 1069 [Bacillus subtilis IAM 1069]
Natural substrates and products: chitin + H2O -> chitosan + acetate [Staphylococcus aureus, Bacillus subtilis, Escherichia coli, Aspergillus niger, Priestia megaterium, Enterococcus faecalis, Bacillus cereus, Aspergillus oryzae, Aspergillus parasiticus, Amylomyces rouxii, Bacillus subtilis AHU 1031, Amylomyces rouxii AHU 6019, Bacillus subtilis IAM 1069]
Substrates and products: chitin + H2O -> chitosan + acetate (colloidal chitin) [Amylomyces rouxii, Amylomyces rouxii AHU 6019]; chitin + H2O -> chitosan + acetate (powdered chitin, poor) [Amylomyces rouxii, Amylomyces rouxii AHU 6019]; glycol chitin + H2O -> chitosan + acetate [Staphylococcus aureus, Bacillus subtilis, Escherichia coli, Aspergillus niger, Priestia megaterium, Enterococcus faecalis, Bacillus cereus, Aspergillus oryzae, Aspergillus parasiticus, Amylomyces rouxii, Bacillus subtilis AHU 1031, Amylomyces rouxii AHU 6019, Bacillus subtilis IAM 1069]; N,N',N'',N''',N''''-pentaacetylchitopentaose + H2O -> ? [Amylomyces rouxii]; N,N',N'',N'''-tetraacetylchitotetraose + H2O -> ? [Amylomyces rouxii]; N,N',N''-triacetylchitotriose + H2O -> ? (poor) [Amylomyces rouxii, Amylomyces rouxii AHU 6019]
Metals and ions: Zn2+ [Amylomyces rouxii]
Activators (+): 2-mercaptoethanol [Amylomyces rouxii]
Inhibitors (-): acetate [Amylomyces rouxii]; Co2+ [Amylomyces rouxii]; EDTA [Amylomyces rouxii]; glycol chitosan [Amylomyces rouxii]; Mn2+ [Amylomyces rouxii]; Na+ [Amylomyces rouxii]
KM: 2.6 mM for glycol chitin [Amylomyces rouxii]
Specific activity: 17.8 µmol/min/mg [Amylomyces rouxii]
Localisation: extracellular [Amylomyces rouxii]
Source tissue: culture filtrate [Amylomyces rouxii]; mycelium [Amylomyces rouxii]
pH optimum: 5.5 [Amylomyces rouxii]
Stability: freezing in presence of ammonium sulfate causes inactivation, dialysis before storage [Amylomyces rouxii]
Storage: -18°C, stable for several months [Amylomyces rouxii]
Purification: 140fold, partial [Amylomyces rouxii]

Araki, Y.; Ito, E. A pathway of chitosan formation in Mucor rouxii: Enzymatic deacetylation of chitin (1974), Biochem. Biophys. Res. Commun., 56, 669-675.
Organisms: Amylomyces rouxii, Amylomyces rouxii AHU 6019
Protein: AHU 6019 [Amylomyces rouxii, Amylomyces rouxii AHU 6019]
Natural substrates and products: chitin + H2O -> chitosan + acetate [Amylomyces rouxii, Amylomyces rouxii AHU 6019]
Substrates and products: chitin + H2O -> chitosan + acetate (colloidal chitin) [Amylomyces rouxii, Amylomyces rouxii AHU 6019]; glycol chitin + H2O -> chitosan + acetate (lysozyme digests of glycol chitin: poor) [Amylomyces rouxii, Amylomyces rouxii AHU 6019]; N,N',N'',N''',N''''-pentaacetylchitopentaose + H2O -> ? [Amylomyces rouxii]; N,N',N'',N'''-tetraacetylchitotetraose + H2O -> ? [Amylomyces rouxii, Amylomyces rouxii AHU 6019]; N,N',N''-triacetylchitotriose + H2O -> ? (poor) [Amylomyces rouxii, Amylomyces rouxii AHU 6019]
Inhibitors (-): acetate [Amylomyces rouxii]; formate [Amylomyces rouxii]
Localisation: extracellular [Amylomyces rouxii]
Source tissue: culture filtrate [Amylomyces rouxii]; mycelium [Amylomyces rouxii]
pH optimum: 5.5 [Amylomyces rouxii]
Purification: 140fold, partial [Amylomyces rouxii]

Tokuyasu, K.; Ono, H.; Hayashi, K.; Mori, Y. Reverse hydrolysis reaction of chitin deacetylase and enzymatic synthesis of beta-D-GlcNAc-(1-4)-GlcN from chitobiose (1999), Carbohydr. Res., 322, 26-31.
Organisms: Colletotrichum lindemuthianum
Protein: ATCC 56676
Natural substrates and products: chitin + H2O -> chitosan + acetate
Substrates and products: chitobiose + acetate -> 2-acetamido-2-deoxy-beta-D-glucopyranosyl-(1-4)-2-amino-2-deoxy-D-glucose + H2O; chitotetraose + acetate -> ? + H2O (product: mixture of partially acetylated compounds); p-nitrophenyl 2-amino-2-deoxy-beta-D-glucopyranosyl-(1-4)-2-acetamido-2-deoxy-beta-D-glucopyranoside + acetate -> p-nitrophenyl N,N'-diacetyl-beta-chitobioside + H2O

Tokuyasu, K.; Ono, H.; Mitsutomi, M.; Hayashi, K.; Mori, Y. Synthesis of a chitosan tetramer derivative, beta-D-GlcNAc-(1-4)-beta-D-GlcNAc-(1-4)-beta-D-GlcNAc-(1-4)-D-GlcN through a partial N-acetylation reaction by chitin deacetylase (2000), Carbohydr. Res., 325, 211-215.
Organisms: Colletotrichum lindemuthianum
Protein: ATCC 56676
Natural substrates and products: chitin + H2O -> chitosan + acetate
Substrates and products: chitosan tetramer + acetate -> beta-N-acetyl-D-glucosamine-(1-4)-beta-N-acetyl-D-glucosamine-(1-4)-beta-N-acetyl-D-glucosamine-(1-4)-D-glucosamine + H2O (product: beta-D-GlcNAc-(1-4)-beta-D-GlcNAc-(1-4)-beta-D-GlcNAc-(1-4)-D-GlcN)

Christodoulidou, A.; Briza, P.; Ellinger, A.; Bouriotis, V. Yeast ascospore wall assembly requires two chitin deacetylase isozymes (1999), FEBS Lett., 460, 275-279.
Organisms: Saccharomyces cerevisiae
Natural substrates and products: chitin + H2O -> chitosan + acetate
Inhibitors (-): acetate
Source tissue: ascospore

Tokuyasu, K.; Kaneko, S.; Hayashi, K.; Mori, Y. Production of a recombinant chitin deacetylase in the culture medium of Escherichia coli cells (1999), FEBS Lett., 458, 23-26.
Organisms: Colletotrichum lindemuthianum
Natural substrates and products: chitin + H2O -> chitosan + acetate
Substrates and products: (N-acetyl-D-glucosamine)5 -> (GlcN)4GlcNAc + acetate; (N-acetyl-D-glucosamine)5 + H2O -> (GlcN)4GlcNAc + acetate; glycol chitin + H2O -> chitosan + acetate; N,N',N'',N''',N''''-pentaacetylchitopentaose + H2O -> ?
KM: 0.0405 mM for (N-acetyl-D-glucosamine)5 (S1-CDAH); 0.0406 mM for (N-acetyl-D-glucosamine)5 (S1-CDA); 0.0416 mM for (N-acetyl-D-glucosamine)5 (S12-CDAH); 0.0446 mM for (N-acetyl-D-glucosamine)5 (original CDA)
kcat: 21.5 s-1 for (N-acetyl-D-glucosamine)5 (S12-CDAH); 30.3 s-1 for (N-acetyl-D-glucosamine)5 (S1-CDAH); 47.1 s-1 for (N-acetyl-D-glucosamine)5 (original CDA); 51.6 s-1 for (N-acetyl-D-glucosamine)5 (S1-CDA)
Localisation: extracellular
Source tissue: culture filtrate
Subunits: S1-CDA: 24700, S1-CDAH: 25700, S12-CDAH: 26800, original CDA: 24300, SDS-PAGE
Purification: recombinant and original CDA enzymes, to homogeneity

Tokuyasu, K.; Mitsutomi, M.; Yamaguchi, I.; Hayashi, K.; Mori, Y. Recognition of chitooligosaccharides and their N-acetyl groups by putative subsites of chitin deacetylase from a deuteromycete, Colletotrichum lindemuthianum (2000), Biochemistry, 39, 8837-8843.
Organisms: Colletotrichum lindemuthianum
Protein: ATCC 56676
Reaction and mechanism: chitin + H2O = chitosan + acetate (multiple chain mechanism)
Natural substrates and products: chitin + H2O -> chitosan + acetate
Substrates and products: (N-acetyl-D-glucosamine)4 + H2O -> (GlcN)3GlcNAc + acetate; (N-acetyl-D-glucosamine)5 + H2O -> (GlcN)4GlcNAc + acetate; 2 N,N',N'',N''',N''''-pentaacetylchitopentaose + 3 H2O -> GlcNAc-beta-(1->4)-GlcNAc-beta-(1->4)-GlcN-beta-(1->4)-GlcN-beta-(1->4)-GlcNAc + GlcNAc-beta-(1->4)-GlcNAc-beta-(1->4)-GlcN-beta-(1->4)-GlcNAc-beta-(1->4)-GlcNAc + 3 acetate (product: initial product: mixture of two isomers, no processivity); 3 N,N',N''-triacetylchitotriose + 2 H2O -> GlcNAc-beta-(1->4)-GlcNAc-beta-(1->4)-GlcN + GlcNAc-beta-(1->4)-GlcN-beta-(1->4)-GlcNAc + GlcN-beta-(1->4)-GlcNAc-beta-(1->4)-GlcNAc + 3 acetate (no detectable hydrolysis at low substrate concentrations i.e. 0.1 mM; product: initial product: mixture of three isomers); GlcNAcGlcNAcGlcNAcGlcN + H2O -> ?; GlcNAcGlcNGlcNAcGlcNAc + H2O -> ?; GlcNGlcNAcGlcNAcGlcNAc + H2O -> ?; N,N',N'',N''',N'''',N'''''-hexaacetylchitohexaose + 4 H2O -> 3 GlcNAc-beta-(1->4)-GlcNAc-beta-(1->4)-GlcNAc-beta-(1->4)-GlcN-beta-(1->4)-GlcN-beta-(1->4)-GlcNAc + GlcNAc-beta-(1->4)-GlcNAc-beta-(1->4)-GlcNAc-beta-(1->4)-GlcN-beta-(1->4)-GlcNAc-beta-(1->4)-GlcNAc + GlcNAc-beta-(1->4)-GlcNAc-beta-(1->4)-GlcN-beta-(1->4)-GlcNAc-beta-(1->4)-GlcNAc-beta-(1->4)-GlcNAc + 4 acetate (product: initial product: mixture of three isomers, no processivity); N,N',N'',N'''-tetraacetylchitotetraose + 4 H2O -> chitotetraose + 4 acetate (product: end product); N,N',N'',N'''-tetraacetylchitotetraose + H2O -> GlcNAc-beta-(1->4)-GlcNAc-beta-(1->4)-GlcN-beta-(1->4)-GlcNAc + acetate (product: after 10 min, only product, no processivity)
KM: 0.0699 mM for (N-acetyl-D-glucosamine)5; 0.0814 mM for GlcNAcGlcNGlcNAcGlcNAc; 0.0816 mM for (N-acetyl-D-glucosamine)4; 0.087 mM for GlcNAcGlcNAcGlcNAcGlcN; 0.307 mM for GlcNGlcNAcGlcNAcGlcNAc
kcat: 22.7 s-1 for GlcNGlcNAcGlcNAcGlcNAc; 53.1 s-1 for (N-acetyl-D-glucosamine)5; 53.1 s-1 for (N-acetyl-D-glucosamine)4; 57.5 s-1 for GlcNAcGlcNGlcNAcGlcNAc; 58.7 s-1 for GlcNAcGlcNAcGlcNAcGlcN
Localisation: extracellular
Source tissue: culture filtrate

Deising, H.; Siegrist, J. Chitin deacetylase activity of the rust Uromyces viciae-fabae is controlled by fungal morphogenesis (1995), FEMS Microbiol. Lett., 127, 207-212.
Organisms: Uromyces viciae-fabae
Natural substrates and products: chitin + H2O -> chitosan + acetate
Substrates and products: glycol chitin + H2O -> chitosan + acetate
Localisation: extracellular (washing fluids of spores, germ tubes, appressoria, substomatal vesicles, infection hyphae, haustorial mother cell); vesicular fraction (substomatal vesicle)
Source tissue: appressorium; haustorial mother cell; hypha; uredospore
Subunits: 5 isozymes of 48100, 30700, 25200, 15200 and 12700 Da respectively, substrate SDS-PAGE i.e. SDS-PAGE in presence of substrate
pH optimum: 5.5-6
Thermal stability: 100 °C (for 5 min, complete deactivation)

Tsigos, I.; Bouriotis, V. Purification and characterization of chitin deacetylase from Colletotrichum lindemuthianum (1995), J. Biol. Chem., 270, 26286-26291.
Organisms: Colletotrichum lindemuthianum
Protein: DSM 63144
Natural substrates and products: chitin + H2O -> chitosan + acetate
Substrates and products: carboxymethylchitin + H2O -> ?; chitin + H2O -> chitosan + acetate (amorphous chitin); chitin + H2O -> chitosan + acetate (chitin 50); glycol chitin + H2O -> chitosan + acetate; glycol chitosan + H2O -> ?; N,N',N'',N''',N'''',N'''''-hexaacetylchitohexaose + H2O -> ?; N,N',N'',N''',N''''-pentaacetylchitopentaose + H2O -> ?; N,N',N'',N'''-tetraacetylchitotetraose + H2O -> ?; N,N',N''-triacetylchitotriose + H2O -> ? (high substrate concentration needed); N,N'-diacetylchitobiose + H2O -> deacetylated chitooligosaccharides + acetate (high substrate concentration needed)
Metals and ions: Co2+ (substrate: glycol chitosan)
Inhibitors (-): Cu2+; Mn2+; Zn2+
Specific activity: 0.219 µmol/min/mg
Localisation: extracellular
Source tissue: culture filtrate; mycelium
Post-translational modification: glycoprotein (galactose, mannose, xylose, fucose, N-acetyl-D-glucosamine, N-acetylgalactosamine, N-acetylneuraminic acid)
Subunits: monomer (1 * 150000, amino acid and carbohydrate analysis in combination with data from SDS-PAGE and gel filtration)
Molecular weight: 50000 Da (enzyme after deglycosylation, gel filtration, SDS-PAGE); 150000 Da (amino acid and carbohydrate analysis in combination with data from SDS-PAGE and gel filtration); 250000 Da (gel filtration, SDS-PAGE)
pH optimum: 8.5
Temperature optimum: 50 °C
Thermal stability: 50 °C (nearly stable for 45 h)
Storage: -20°C
Purification: 110fold to homogeneity

Gao, X.D.; Katsumoto, T.; Onodera, K. Purification and characterization of chitin deacetylase from Absidia coerulea (1995), J. Biochem., 117, 257-263.
Organisms: Absidia caerulea
Protein: IFO 5301
Reaction and mechanism: chitin + H2O = chitosan + acetate (prefers nascent to preformed chitin)
Natural substrates and products: chitin + H2O -> chitosan + acetate
Substrates and products: chitin + H2O -> chitosan + acetate (colloidal chitin); glycol chitin + H2O -> chitosan + acetate; N,N',N'',N''',N''''-pentaacetylchitopentaose + H2O -> ?; N,N',N'',N'''-tetraacetylchitotetraose + H2O -> ?; N,N',N''-triacetylchitotriose + H2O -> ?
Inhibitors (-): Fe3+
Specific activity: 11.37 µmol/min/mg
Localisation: periplasmic space
Source tissue: mycelium
Subunits: monomer (1 * 75000, SDS-PAGE)
Molecular weight: 75000 Da (gel filtration, SDS-PAGE)
pH optimum: 5
Temperature optimum: 50 °C
Thermal stability: 50 °C (stable for 1 h)
Storage: -80°C
Purification: 516fold to homogeneity
Application: synthesis (industrial production of chitosan)

Tsigos, I.; Zydowicz, N.; Martinou, A.; Domard, A.; Bouriotis, V. Mode of action of chitin deacetylase from Mucor rouxii on N-acetyloligosaccharides (1999), Eur. J. Biochem., 261, 698-705.
Organisms: Amylomyces rouxii, Amylomyces rouxii IM-80 / CCUG 22422 / CBS 416.77 / CCM F-220 / DSM 1191 / ATCC 24905
Natural substrates and products: chitin + H2O -> chitosan + acetate [Amylomyces rouxii, Amylomyces rouxii IM-80 / CCUG 22422 / CBS 416.77 / CCM F-220 / DSM 1191 / ATCC 24905]
Substrates and products: (N-acetyl-D-glucosamine)7 + H2O -> (GlcN)6GlcNAc + acetate [Amylomyces rouxii]; N,N',N'',N''',N'''',N'''''-hexaacetylchitohexaose + H2O -> GlcNAc-beta-(1->4)-GlcNAc-beta-(1->4)-GlcNAc-beta-(1->4)-GlcNAc-beta-(1->4)-GlcNAc-beta-(1->4)-GlcN + acetate (product: end product, initial products: (GlcN)3(GlcN)2GlcNAc + (GlcN)4GlcNAcGlcNAc, processive, reducing-end residue remains intact) [Amylomyces rouxii]; N,N',N'',N''',N''''-pentaacetylchitopentaose + 5 H2O -> chitopentaose + 5 acetate (product: end product) [Amylomyces rouxii]; N,N',N'',N''',N''''-pentaacetylchitopentaose + 5 H2O -> chitopentaose + 5 acetate (product: initial products: (GlcN)3GlcNAcGlcNAc + (GlcN)4GlcNAc) [Amylomyces rouxii]; N,N',N'',N'''-tetraacetylchitotetraose + 4 H2O -> chitotetraose + 4 acetate (product: initial products: (GlcN)2GlcNAcGlcNAC + (GlcN)3GlcNAc) [Amylomyces rouxii, Amylomyces rouxii IM-80 / CCUG 22422 / CBS 416.77 / CCM F-220 / DSM 1191 / ATCC 24905]; N,N',N'',N'''-tetraacetylchitotetraose + 4 H2O -> chitotetraose + 4 acetate (product: end product) [Amylomyces rouxii, Amylomyces rouxii IM-80 / CCUG 22422 / CBS 416.77 / CCM F-220 / DSM 1191 / ATCC 24905]; N,N',N''-triacetylchitotriose + 2 H2O -> GlcN-beta-(1->4)-GlcN-beta-(1->4)-GlcNAc + 2 acetate (product: end product, initial products: GlcNGlcNAcGlcNAc + (GlcN)2GlcNAc) [Amylomyces rouxii, Amylomyces rouxii IM-80 / CCUG 22422 / CBS 416.77 / CCM F-220 / DSM 1191 / ATCC 24905]; N,N',N''-triacetylchitotriose + H2O -> ? (processive, reducing-end residue remains intact) [Amylomyces rouxii, Amylomyces rouxii IM-80 / CCUG 22422 / CBS 416.77 / CCM F-220 / DSM 1191 / ATCC 24905]
Purification: to homogeneity [Amylomyces rouxii]

Tokuyasu, K.; Ohnishi-Kameyama, M.; Hayashi, K. Purification and characterization of extracellular chitin deacetylase from Colletotrichum lindemuthianum (1996), Biosci. Biotechnol. Biochem., 60, 1598-1603.
Organisms: Colletotrichum lindemuthianum
Protein: ATCC 56676
Natural substrates and products: chitin + H2O -> chitosan + acetate
Substrates and products: (N-acetyl-D-glucosamine)2 + H2O -> (GlcN)GlcNAc + acetate; (N-acetyl-D-glucosamine)3 -> (GlcN)2GlcNAc + acetate; (N-acetyl-D-glucosamine)4 -> (GlcN)3GlcNAc + acetate; (N-acetyl-D-glucosamine)4 + H2O -> (GlcN)3GlcNAc + acetate; (N-acetyl-D-glucosamine)5 -> (GlcN)4GlcNAc + acetate; (N-acetyl-D-glucosamine)5 + H2O -> (GlcN)4GlcNAc + acetate; chitin + H2O -> chitosan + acetate (partially N-deacetylated water soluble chitin); glycol chitin + H2O -> chitosan + acetate; N,N',N'',N''',N''''-pentaacetylchitopentaose + 5 H2O -> chitopentaose + 5 acetate (product: end product); N,N',N'',N'''-tetraacetylchitotetraose + H2O -> ?; N,N',N''-triacetylchitotriose + H2O -> ?; N,N'-diacetylchitobiose + H2O -> deacetylated chitooligosaccharides + acetate
Metals and ions: Co2+ (at 1 mM)
Activators (+): EDTA
Inhibitors (-): Co2+ (at 10 mM); Cu2+; Fe2+; Mn2+; Ni2+; Zn2+
KM: 0.414 mM for (N-acetyl-D-glucosamine)5; 0.6 mM for (N-acetyl-D-glucosamine)4; 2.55 mM for glycol chitin; 11 mM for (N-acetyl-D-glucosamine)3; 18.4 mM for (N-acetyl-D-glucosamine)2
kcat: 5.94 s-1 for (N-acetyl-D-glucosamine)3; 8.52 s-1 for (N-acetyl-D-glucosamine)2; 27.2 s-1 for glycol chitin; 83.8 s-1 for (N-acetyl-D-glucosamine)5; 96.9 s-1 for (N-acetyl-D-glucosamine)4
Specific activity: 18.4 µmol/min/mg
Localisation: extracellular
Source tissue: culture filtrate
Post-translational modification: glycoprotein
Subunits: monomer (1 * 31500-33000, SDS-PAGE)
Molecular weight: 31500 Da (SDS-PAGE); 33000 Da (gel filtration)
pH optimum: 11.5-12
Temperature optimum: 60 °C
pH stability: 5-10.5
Thermal stability: 45 °C (stable)
Storage: 4°C
Purification: 944fold to homogeneity
Application: synthesis (industrial production of chitosan)

Alfonso, C.; Nuero, O.M.; Santamaria, F.; Reyes, F. Purification of heat-stable deacetylase from Aspergillus nidulans and its role in cell wall degradation (1995), Curr. Microbiol., 30, 49-54.
Organisms: Aspergillus nidulans
Substrates and products: GlcNAc-beta-(1-4)-GlcNAc + H2O -> acetate + ? (20% of the Vmax obtained with glycol-chitin); GlcNAc-beta-(1-4)-GlcNAc-beta-(1-4)-GlcNAc + H2O -> acetate + ? (27% of the Vmax obtained with glycol-chitin); GlcNAc-beta-(1-4)-GlcNAc-beta-(1-4)-GlcNAc-beta-(1-4)-GlcNAc + H2O -> acetate + ? (50% of the Vmax obtained with glycol-chitin); GlcNAc-beta-(1-4)-GlcNAc-beta-(1-4)-GlcNAc-beta-(1-4)-GlcNAc-beta-(1-4)-GlcNAc + H2O -> acetate + ? (Vmax is 1.67fold higher compated to glycol-chitin); GlcNAc-beta-(1-4)-GlcNAc-beta-(1-4)-GlcNAc-beta-(1-4)-GlcNAc-beta-(1-4)-GlcNAc-beta-(1-4)-GlcNAc + H2O -> acetate + ? (30% of the Vmax obtained with glycol-chitin); glycol-chitin + H2O -> ? + acetate
Activators (+): acetate (0.4-4 mM, 4fold increase in activity)
Inhibitors (-): Ag+ (40 mM, 100% inhibition); Ca2+ (40 mM, 53% inhibition); Cd2+ (40 mM, 50% inhibition); citrate (40 mM, 44% inhibition); CN- (40 mM, 56% inhibition); Co2+ (40 mM, 42% inhibition); EDTA (40 mM, 56% inhibition); Mg2+ (40 mM, 39% inhibition); Mn2+ (40 mM, 56% inhibition); NH4+ (40 mM, 30% inhibition); Pb2+ (40 mM, 67% inhibition); Sn2+ (40 mM, 52% inhibition); Tartrate (40 mM, 22% inhibition); Zn2+ (40 mM, 64% inhibition)
KM: 0.09 mM for GlcNAc-beta-(1-4)-GlcNAc (37°C); 0.12 mM for GlcNAc-beta-(1-4)-GlcNAc-beta-(1-4)-GlcNAc-beta-(1-4)-GlcNAc-beta-(1-4)-GlcNAc-beta-(1-4)-GlcNAc (37°C); 0.15 mM for GlcNAc-beta-(1-4)-GlcNAc-beta-(1-4)-GlcNAc (37°C); 0.5 mM for GlcNAc-beta-(1-4)-GlcNAc-beta-(1-4)-GlcNAc-beta-(1-4)-GlcNAc (37°C); 2.5 mM for GlcNAc-beta-(1-4)-GlcNAc-beta-(1-4)-GlcNAc-beta-(1-4)-GlcNAc-beta-(1-4)-GlcNAc (37°C); 2.96 mM for glycol-chitin (37°C)
Specific activity: 25 µmol/min/mg
Localisation: extracellular
Post-translational modification: glycoprotein (contains 28% (w/w) carbohydrate)
Subunits: x * 27500, SDS-PAGE
Molecular weight: 27300 Da (gel filtration); 27500 Da (x * 27500, SDS-PAGE)
pH optimum: 7
Temperature optimum: 50 °C
Temperature range: 50-80 °C (50°C: maximum, 80°C: 15% of maximal activity)
pI: 2.75
pH stability: 4-7.5
Thermal stability: 30-100 °C (1 h, stable)

Hekmat, O.; Tokuyasu, K.; Withers, S.G. Subsite structure of the endo-type chitin deacetylase from a deuteromycete, Colletotrichum lindemuthianum: an investigation using steady-state kinetic analysis and MS (2003), Biochem. J., 374, 369-380.
Organisms: Colletotrichum lindemuthianum
Substrates and products: GlcNAc-beta-(1-4)-GlcNAc + H2O -> GlcN-beta-(1-4)-GlcNAc + acetate; GlcNAc-beta-(1-4)-GlcNAc-beta-(1-4)-GlcN-beta-(1-4)-GlcNAc + H2O -> GlcNAc-beta-(1-4)-GlcN-beta-(1-4)-GlcN-beta-(1-4)-GlcNAc + GlcN-beta-(1-4)-GlcNAc-beta-(1-4)-GlcN-beta-(1-4)-GlcNAc + acetate; GlcNAc-beta-(1-4)-GlcNAc-beta-(1-4)-GlcNAc + H2O -> acetate + GlcN-beta-(1,4)-GlcNAc-beta-(1,4)-GlcNAc + GlcNAc-beta-(1,4)-GlcN-beta-(1,4)-GlcNAc + GlcNAc-beta-(1,4)-GlcNAc-beta-(1,4)-GlcN (time courses for hydrolysis of the N-acetyl groups are followed spectrometrically; product: GlcN-beta-(1,4)-GlcNAc-beta-(1,4)-GlcNAc, GlcNAc-beta-(1,4)-GlcN-beta-(1,4)-GlcNAc and GlcNAc-beta-(1,4)-GlcNAc-beta-(1,4)-GlcN are formed in the proportions 22:50:28); GlcNAc-beta-(1-4)-GlcNAc-beta-(1-4)-GlcNAc-beta-(1-4)-GlcNAc + H2O -> GlcNAc-beta-(1-4)-GlcNAc-beta-(1-4)-GlcN-beta-(1-4)-GlcNAc + acetate (time courses for hydrolysis of the N-acetyl groups are followed spectrometrically); GlcNAc-beta-(1-4)-GlcNAc-beta-(1-4)-GlcNAc-beta-(1-4)-GlcNAc-beta-(1-4)-GlcNAc + H2O -> acetate + ? (time courses for hydrolysis of the N-acetyl groups are followed spectrometrically); GlcNAc-beta-(1-4)-GlcNAc-beta-(1-4)-GlcNAc-beta-(1-4)-GlcNAc-beta-(1-4)-GlcNAc-beta-(1-4)-GlcNAc + H2O -> acetate + ? (time courses for hydrolysis of the N-acetyl groups are followed spectrometrically)
KM: 0.048 mM for GlcNAc-beta-(1-4)-GlcNAc-beta-(1-4)-GlcNAc-beta-(1-4)-GlcNAc-beta-(1-4)-GlcNAc-beta-(1-4)-GlcNAc (pH 8.5, 30°C); 0.079 mM for GlcNAc-beta-(1-4)-GlcNAc-beta-(1-4)-GlcNAc-beta-(1-4)-GlcNAc-beta-(1-4)-GlcNAc (pH 8.5, 30°C); 0.125 mM for GlcNAc-beta-(1-4)-GlcNAc-beta-(1-4)-GlcNAc-beta-(1-4)-GlcNAc (pH 8.5, 30°C); 4.3 mM for GlcNAc-beta-(1-4)-GlcNAc-beta-(1-4)-GlcNAc (pH 8.5, 30°C); 18 mM for GlcNAc-beta-(1-4)-GlcNAc (pH 8.5, 30°C)
kcat: 5.4 s-1 for GlcNAc-beta-(1-4)-GlcNAc-beta-(1-4)-GlcNAc-beta-(1-4)-GlcNAc-beta-(1-4)-GlcNAc-beta-(1-4)-GlcNAc (pH 8.5, 30°C); 6 s-1 for GlcNAc-beta-(1-4)-GlcNAc-beta-(1-4)-GlcNAc (pH 8.5, 30°C); 7 s-1 for GlcNAc-beta-(1-4)-GlcNAc-beta-(1-4)-GlcNAc-beta-(1-4)-GlcNAc (pH 8.5, 30°C); 7 s-1 for GlcNAc-beta-(1-4)-GlcNAc-beta-(1-4)-GlcNAc-beta-(1-4)-GlcNAc-beta-(1-4)-GlcNAc (pH 8.5, 30°C); 11 s-1 for GlcNAc-beta-(1-4)-GlcNAc (pH 8.5, 30°C)
Subunits: x * 25756, electrospray ionization MS
Molecular weight: 25756 Da (x * 25756, electrospray ionization MS)
Purification: recombinant enzyme

Martinou, A.; Koutsioulis, D.; Bouriotis, V. Expression, purification, and characterization of a cobalt-activated chitin deacetylase (Cda2p) from Saccharomyces cerevisiae (2002), Protein Expr. Purif., 24, 111-116.
Organisms: Saccharomyces cerevisiae
Substrates and products: N,N',N'',N''',N'''',N'''''-hexaacetylchitohexaose + H2O -> ? (39% deacetylation); N,N',N'',N'''-tetraacetylchitotetraose + H2O -> ? (22% deacetylation); N,N',N''-triacetylchitotriose + H2O -> ? (29% deacetylation); N,N'-diacetylchitobiose + H2O -> deacetylated chitooligosaccharides + acetate (17% deacetylation)
Metals and ions: Co2+ (increases activity from 1-50 mM. 160% relative activity at 1 mM. Deglycosylation of the enzyme causes total loss of activity, which can be restored by addition of CoCl2)
Inhibitors (-): acetate (50 mM, 50% loss of activity); Ca2+ (1-100 mM); Cu2+ (1-100 mM); EDTA; Mg2+ (1-100 mM); N-deglycosylation of the enzyme causes total loss of activity, which can be restored by addition of 1 mM CoCl2; Zn2+ (1-100 mM)
KM: 1.6 mM for (GlcNAc)4 (pH 8.0, 50°C)
Specific activity: 771 µmol/min/mg
Post-translational modification: glycoprotein (contains 18% carbohydrate by weight. Only N-linked glycans exist)
Subunits: monomer (1 * 43000, SDS-PAGE)
Molecular weight: 43000 Da (gel filtration)
pH optimum: 8
Temperature optimum: 50 °C
Thermal stability: 50 °C (24 h, 40% loss of activity)
Names used: Cda2p

Blair, D.E.; Hekmat, O.; Schuettelkopf, A.W.; Shrestha, B.; Tokuyasu, K.; Withers, S.G.; van Aalten, D.M. Structure and mechanism of chitin deacetylase from the fungal pathogen Colletotrichum lindemuthianum (2006), Biochemistry, 45, 9416-9426.
Organisms: Colletotrichum lindemuthianum, Colletotrichum lindemuthianum UPS9
Protein: CDA (Q6DWK3) [Colletotrichum lindemuthianum, Colletotrichum lindemuthianum UPS9]
Reaction and mechanism: chitin + H2O = chitosan + acetate (ligand binding to the enzyme, computational docking analysis, catalytic mechanism via a tetrahedral oxyanion intermediate, and active site structure with a conserved metal-binding triad consisting of His104, His108, and Asp50) [Colletotrichum lindemuthianum]
Natural substrates and products: chitin + H2O -> chitosan + acetate [Colletotrichum lindemuthianum, Colletotrichum lindemuthianum UPS9]
Substrates and products: 2-acetamido-2-deoxy-beta-D-glucopyranosyl-(1-4)-2-acetamido-2-deoxy-beta-D-glucopyranosyl-(1-4)-2-bromoacetamido-2-deoxy-beta-D-glucopyranosyl-(1-4)-2-acetamido-2-deoxy-D-glucose + H2O -> GlcNAcbeta(1-4)GlcNAcbeta(1-4)GlcNbeta(1-4)GlcNAc + bromoacetate [Colletotrichum lindemuthianum, Colletotrichum lindemuthianum UPS9]; 2-acetamido-2-deoxy-beta-D-glucopyranosyl-(1-4)-2-acetamido-2-deoxy-beta-D-glucopyranosyl-(1-4)-2-chloroacetamido-2-deoxy-beta-D-glucopyranosyl-(1-4)-2-acetamido-2-deoxy-D-glucose + H2O -> GlcNAcbeta(1-4)GlcNAcbeta(1-4)GlcNbeta(1-4)GlcNAc + chloroacetate [Colletotrichum lindemuthianum, Colletotrichum lindemuthianum UPS9]; 2-acetamido-2-deoxy-beta-D-glucopyranosyl-(1-4)-2-acetamido-2-deoxy-beta-D-glucopyranosyl-(1-4)-2-fluoroacetamido-2-deoxy-beta-D-glucopyranosyl-(1-4)-2-acetamido-2-deoxy-D-glucose + H2O -> GlcNAcbeta(1-4)GlcNAcbeta(1-4)GlcNbeta(1-4)GlcNAc + fluoroacetate [Colletotrichum lindemuthianum]; chitin + H2O -> chitosan + acetate (the enzyme is an endo-chitin de-N-acetylase) [Colletotrichum lindemuthianum, Colletotrichum lindemuthianum UPS9]; GlcNAcbeta(1-4)GlcNAc + H2O -> ? [Colletotrichum lindemuthianum]; GlcNAcbeta(1-4)GlcNAcbeta(1-4)GlcNAc + H2O -> ? [Colletotrichum lindemuthianum]; GlcNAcbeta(1-4)GlcNAcbeta(1-4)GlcNAcbeta(1-4)GlcNAc + H2O -> GlcNAcbeta(1-4)GlcNAcbeta(1-4)GlcNbeta(1-4)GlcNAc + acetate [Colletotrichum lindemuthianum]; binding study of an N-acetylglucosaminyl trimer to the enzyme, computational docking [Colletotrichum lindemuthianum, Colletotrichum lindemuthianum UPS9]
Metals and ions: Zn2+ (tightly bound to the conserved metal-binding triad consisting of His104, His108, and Asp50, structure analysis) [Colletotrichum lindemuthianum]
KM: 0.102 mM for 2-acetamido-2-deoxy-beta-D-glucopyranosyl-(1-4)-2-acetamido-2-deoxy-beta-D-glucopyranosyl-(1-4)-2-bromoacetamido-2-deoxy-beta-D-glucopyranosyl-(1-4)-2-acetamido-2-deoxy-D-glucose (pH 8.5, 30°C, continuous spectrophotometric assay) [Colletotrichum lindemuthianum]; 0.125 mM for GlcNAcbeta(1-4)GlcNAcbeta(1-4)GlcNAcbeta(1-4)GlcNAc (pH 8.5, 30°C, continuous spectrophotometric assay) [Colletotrichum lindemuthianum]; 0.14 mM for 2-acetamido-2-deoxy-beta-D-glucopyranosyl-(1-4)-2-acetamido-2-deoxy-beta-D-glucopyranosyl-(1-4)-2-fluoroacetamido-2-deoxy-beta-D-glucopyranosyl-(1-4)-2-acetamido-2-deoxy-D-glucose (pH 8.5, 30°C, continuous spectrophotometric assay) [Colletotrichum lindemuthianum]; 0.18 mM for 2-acetamido-2-deoxy-beta-D-glucopyranosyl-(1-4)-2-acetamido-2-deoxy-beta-D-glucopyranosyl-(1-4)-2-chloroacetamido-2-deoxy-beta-D-glucopyranosyl-(1-4)-2-acetamido-2-deoxy-D-glucose (pH 8.5, 30°C, continuous spectrophotometric assay) [Colletotrichum lindemuthianum]; 0.66 mM for GlcNAcbeta(1-4)GlcNAcbeta(1-4)GlcNAc (pH 8.5, 30°C, continuous spectrophotometric assay) [Colletotrichum lindemuthianum]; 4.3 mM for GlcNAcbeta(1-4)GlcNAcbeta(1-4)GlcNAc (pH 7.0, 37°C, fluorogenic labeling method assay) [Colletotrichum lindemuthianum]; 18 mM for GlcNAcbeta(1-4)GlcNAc (pH 8.5, 30°C, continuous spectrophotometric assay) [Colletotrichum lindemuthianum]
kcat: 1.53 s-1 for GlcNAcbeta(1-4)GlcNAcbeta(1-4)GlcNAc (pH 7.0, 37°C, fluorogenic labeling method assay) [Colletotrichum lindemuthianum]; 6 s-1 for GlcNAcbeta(1-4)GlcNAcbeta(1-4)GlcNAc (pH 8.5, 30°C, continuous spectrophotometric assay) [Colletotrichum lindemuthianum]; 7 s-1 for GlcNAcbeta(1-4)GlcNAcbeta(1-4)GlcNAcbeta(1-4)GlcNAc (pH 8.5, 30°C, continuous spectrophotometric assay) [Colletotrichum lindemuthianum]; 11 s-1 for GlcNAcbeta(1-4)GlcNAc (pH 8.5, 30°C, continuous spectrophotometric assay) [Colletotrichum lindemuthianum]; 31 s-1 for 2-acetamido-2-deoxy-beta-D-glucopyranosyl-(1-4)-2-acetamido-2-deoxy-beta-D-glucopyranosyl-(1-4)-2-bromoacetamido-2-deoxy-beta-D-glucopyranosyl-(1-4)-2-acetamido-2-deoxy-D-glucose (pH 8.5, 30°C, continuous spectrophotometric assay) [Colletotrichum lindemuthianum]; 47 s-1 for 2-acetamido-2-deoxy-beta-D-glucopyranosyl-(1-4)-2-acetamido-2-deoxy-beta-D-glucopyranosyl-(1-4)-2-chloroacetamido-2-deoxy-beta-D-glucopyranosyl-(1-4)-2-acetamido-2-deoxy-D-glucose (pH 8.5, 30°C, continuous spectrophotometric assay) [Colletotrichum lindemuthianum]; 68 s-1 for 2-acetamido-2-deoxy-beta-D-glucopyranosyl-(1-4)-2-acetamido-2-deoxy-beta-D-glucopyranosyl-(1-4)-2-fluoroacetamido-2-deoxy-beta-D-glucopyranosyl-(1-4)-2-acetamido-2-deoxy-D-glucose (pH 8.5, 30°C, continuous spectrophotometric assay) [Colletotrichum lindemuthianum]
Localisation: extracellular (the enzyme is secreted) [Colletotrichum lindemuthianum]
pH optimum: 7 (assay at, Pichia pastoris expressed recombinant enzyme, fluorogenic labeling method assay) [Colletotrichum lindemuthianum]; 8.5 (assay at, Escherichia coli expressed recombinant enzyme, continuous spectrophotometric assay) [Colletotrichum lindemuthianum]
Temperature optimum: 30 °C (assay at, Escherichia coli expressed recombinant enzyme, continuous spectrophotometric assay) [Colletotrichum lindemuthianum]; 37 °C (assay at, Pichia pastoris expressed recombinant enzyme, fluorogenic labeling method assay) [Colletotrichum lindemuthianum]
Crystal structure: purified recombinant His6-tagged enzyme expressed in Pichia pastoris, sitting drop vapour diffusion method, 20 mg/ml protein in 30 mM Tris-HCl, pH 8.0, is mixed with an equal volume of reservoir solution containing 30% w/v PEG 4000, 0.2 M ammonium acetate, and 0.1 M sodium acetate, pH 4.6, 20°C, 10 days, plate-like crystals, soaking of crystals in mother liquor with 10 mM ZnCl2, for 3 h, cryoprotection by 15% glycerol, flash freezing, and X-ray diffraction structure determination and analysis at 1.8 A resolution [Colletotrichum lindemuthianum]
Cloning: expression of the C-terminally His6-tagged enzyme in Pichia pastoris and in Escherichia coli, the His-tag causes intramolecular interactions with the active site [Colletotrichum lindemuthianum]
Names used: CDA [Colletotrichum lindemuthianum]; the enzyme belongs to the carbohydrate esterase family CE 4 [Colletotrichum lindemuthianum]